MNXR186258: reaction in the MetaNetX namespace

Reaction: 2 H(+) (MNXM1) + glyoxylate (MNXM69) + 2 chloride (MNXM735978) = dichloroacetate (MNXM5126) + H2O (WATER)
Mass and charge balanced.

The same reaction in each source database:
- MetaCyc RXN-19609: 2,2-dichloroacetate + H2O => glyoxylate + 2 chloride + 2 H+
- ModelSEED rxn45360: H2O + Dichloroacetate = Glyoxalate + 2 H+ + 2 Cl-
